GALR1 (Homo sapiens): relations recorded in Comparative Toxicogenomics Database
Pathway Commons computed the links between genes from records about chemicals. Many just mean that two genes share a chemical or a treatment in the cited papers.

GALR1 has its expression controlled by NOG [PMID 27188386].
GALR1 is affected by 4,4'-sulfonyldiphenol [PMID 31601247]; 8-Br-cAMP [PMID 22079614]; CGP 52608 [PMID 28238834]; N-methyl-4-phenylpyridinium [PMID 24810058]; Resveratrol [PMID 23557933]; aflatoxin B1 [PMID 27153756]; benzo[a]pyrene [PMID 27901495]; bisphenol A [PMID 31601247, 33476716]; dorsomorphin [PMID 27188386]; ethylparaben [PMID 37690743]; fonofos [PMID 22847954]; fulvestrant [PMID 31601247]; paracetamol [PMID 22230336]; parathion [PMID 22847954]; phenylmercury acetate [PMID 26272509, 27188386]; rotenone [PMID 29955902, 35919817]; sodium arsenite [PMID 12760830]; terbufos [PMID 22847954].
GALR1 is in a complex with RORA.